GUCY2F (Homo sapiens): relations recorded in Comparative Toxicogenomics Database

GUCY2F is affected by aflatoxin B1 [PMID 22100608]; benzo[a]pyrene [PMID 27901495, 28329817]; bis(2-ethylhexyl) phthalate [PMID 31163220]; copper(II) sulfate [PMID 19549813, 19789285]; silicon dioxide [PMID 34973136].